ITGB3
Organism: Homo sapiens
Identifier: P05106
Protein name: Integrin beta-3

Regulation collected from pathway and interaction resources:
- SRC (Proto-oncogene tyrosine-protein kinase Src) activates (majority of sources) or inhibits ITGB3 [Adhesome, BEL-Large-Corpus, HINT, HPRD, HPRD-phos, Li2012, PhosphoPoint, PhosphoSite, SIGNOR, Wang, iPTMnet, phosphoELM; PMID 10592173, 17353363, 18840695, 10896934, 23169783, 11723131, 18088087, 15699036, 8631894, 10330414, 12359711, 14996908, 15695822, 16935858, 17473008, 18156175, 18364349, 18398066, 20702409, 21956114, 25694433, 34534368, 15212693]
- TLN1 (Talin-1) activates ITGB3 [Adhesome, CellTalkDB, Cui2007, ELM, HINT, HPRD, IntAct, Lit-BM-17, Reactome, SIGNOR, SPIKE, Wang; PMID 10497223, 11932255, 12606711, 16546176, 17218263, 32196115, 12535520, 18156175, 20739287, 9065427, 11412103, 19843520, 19118207]
- FN1 (Fibronectin) activates ITGB3 [CellTalkDB, ELM, EMBRACE, Fantom5, HINT, HPMR, HPRD, Ramilowski2015, Reactome, Wang, connectomeDB2020, iTALK; PMID 11423542, 1532572, 1694173, 17015452, 17158881, 18480047, 24658351, 27033701, 9117344, 11478883, 31964886, 8663002]
- FGG (Fibrinogen gamma chain) acts on ITGB3 [CellTalkDB, Cellinker, ELM, HINT, HPRD, Reactome; PMID 32196115, 2018974, 28277676, 1864844, 18710925, 26631735, 24789099, 25398877, 10747940]
- TGFB1 (Transforming growth factor beta-1 proprotein) acts on ITGB3 [CellTalkDB, ELM, Reactome; PMID 32196115, 12415008, 22278742, 25383667, 25617764, 27033701, 28117447, 31792290, 31955848]
- SYK (Tyrosine-protein kinase SYK) activates ITGB3 [Adhesome, HPRD, Li2012, PhosphoSite, Wang, iPTMnet, phosphoELM; PMID 11042121, 11719224, 11940607, 15699036, 17353363, 8631894, 11723131, 18088087]
- PTK2 (Focal adhesion kinase 1) activates ITGB3 [Adhesome, HPRD, KEGG, PhosphoPoint, Wang; PMID 10592173, 11927607, 11940607, 8649427, 9169439]
- DOK1 (Docking protein 1) inhibits ITGB3 [ELM, HPRD, LMPID, SIGNOR; PMID 12606711, 18156175, 20739287, 19118207]
- SPP1 (Osteopontin) activates ITGB3 [CellTalkDB, ELM, Reactome, Wang, connectomeDB2020; PMID 32196115, 27033701, 7537271, 7592829]
- FGB (Fibrinogen beta chain) acts on ITGB3 [CellTalkDB, Cellinker, Reactome; PMID 32196115, 2018974, 26631735]
- ITGB3BP (Centromere protein R) acts on ITGB3 [Adhesome, BioGRID, CellTalkDB, Cellinker, EMBRACE, Fantom5, HINT, HPRD, Lit-BM-17, Ramilowski2015, Wang, iTALK; PMID 11864709, 7593198, 119]
- NID1 (Nidogen-1) acts on ITGB3 [CellTalkDB, Cellinker, EMBRACE, Fantom5, HPRD, Ramilowski2015, connectomeDB2020, iTALK; PMID 8831898, 9686320, 969]
- PRKCA (Protein kinase C alpha type) activates ITGB3 [Adhesome, NetworKIN, Wang; PMID 10592173, 16014375, 17570479]
- TGFB3 (Transforming growth factor beta-3 proprotein) acts on ITGB3 [CellTalkDB, ELM, Reactome; PMID 32196115, 25383667, 31955848]
- VTN (Vitronectin) activates ITGB3 [CellTalkDB, EMBRACE, Fantom5, HPMR, HPRD, Ramilowski2015, Reactome, Wang, connectomeDB2020, iTALK; PMID 11331280, 16195248, 16]
- ADAM15 (Disintegrin and metalloproteinase domain-containing protein 15) activates ITGB3 [CellTalkDB, EMBRACE, Fantom5, HPMR, Ramilowski2015, Wang, connectomeDB2020, iTALK; PMID 9516430, 9914169]
- AKT1 (RAC-alpha serine/threonine-protein kinase) inhibits (majority of sources) or activates ITGB3 [Adhesome, HPRD, HPRD-phos, PhosphoPoint, PhosphoSite, Reactome, SIGNOR, Wang, dbPTM, iPTMnet, phosphoELM; PMID 10896934, 18578522]
- COL4A3 (Collagen alpha-3(IV) chain) acts on ITGB3 [CellTalkDB, Cellinker, Reactome, Wang; PMID 12842087, 14610079]
- COMP (Cartilage oligomeric matrix protein) activates ITGB3 [CellTalkDB, Reactome, Wang, connectomeDB2020; PMID 32196115, 20033473]
- CSK (Tyrosine-protein kinase CSK) activates ITGB3 [Adhesome; PMID 10592173, 11940607]
- CX3CL1 (Fractalkine) acts on ITGB3 [HINT, IntAct, connectomeDB2020; PMID 23125415, 24789099]
- FBN1 (Fibrillin-1) acts on ITGB3 [CellTalkDB, Cellinker, EMBRACE, Fantom5, LMPID, Ramilowski2015, Reactome, connectomeDB2020, iTALK, talklr; PMID 20686071, 8617364]
- FGA (Fibrinogen alpha chain) acts on ITGB3 [CellTalkDB, Cellinker, Fantom5, HPRD, Ramilowski2015, Reactome, connectomeDB2020, iTALK; PMID 11460491, 11011154]
- IBSP (Integrin-binding sialoprotein) activates ITGB3 [CellTalkDB, LMPID, Reactome, Wang; PMID 32196115, 10785511]
- PDK1 ([Pyruvate dehydrogenase (acetyl-transferring)] kinase isozyme 1, mitochondrial) inhibits ITGB3 [HPRD, HPRD-phos, PhosphoPoint, PhosphoSite, SIGNOR, iPTMnet, phosphoELM; PMID 10896934, 18578522]
- PDPK1 (3-phosphoinositide-dependent protein kinase 1) inhibits (majority of sources) or activates ITGB3 [Adhesome, HPRD, HPRD-phos, PhosphoPoint, PhosphoSite, Reactome, SIGNOR, Wang, dbPTM, iPTMnet, phosphoELM; PMID 10896934, 18578522]
- TGM2 (Protein-glutamine gamma-glutamyltransferase 2) acts on ITGB3 [Baccin2019, CellTalkDB, EMBRACE, Fantom5, HPRD, Ramilowski2015, connectomeDB2020, iTALK; PMID 19643138, 10684262]
- THBS1 (Thrombospondin-1) activates ITGB3 [BioGRID, CellTalkDB, Fantom5, HPRD, Ramilowski2015, Reactome, UniProt, Wang, connectomeDB2020, iTALK; PMID 14963009, 2478219]
- VWF (von Willebrand factor) activates ITGB3 [CellTalkDB, ELM, Reactome, Wang; PMID 2545728, 30305279]
- ADAM23 (Disintegrin and metalloproteinase domain-containing protein 23) activates ITGB3 [EMBRACE, Fantom5, HPMR, Ramilowski2015, Wang, connectomeDB2020, iTALK; PMID 10749942]
- ANGPTL3 (Angiopoietin-related protein 3) acts on ITGB3 [CellTalkDB, EMBRACE, Fantom5, HPRD, Ramilowski2015, connectomeDB2020, iTALK; PMID 11877390]
- CAPN1 (Calpain-1 catalytic subunit) inhibits ITGB3 [Adhesome, HPRD, HPRD-phos, Wang; PMID 7592818]
- CCN1 (CCN family member 1) activates ITGB3 [CellTalkDB, Cellinker, EMBRACE, Fantom5, HPMR, Ramilowski2015, Wang, connectomeDB2020, iTALK; PMID 9446626]
- CCN3 (CCN family member 3) acts on ITGB3 [Guide2Pharma; PMID 12695522]
- COL18A1 (Collagen alpha-1(XVIII) chain) acts on ITGB3 [CellTalkDB, Reactome; PMID 12682293]
- COL1A2 (Collagen alpha-2(I) chain) activates ITGB3 [CellTalkDB, Cellinker, EMBRACE, Fantom5, HPRD, Ramilowski2015, Wang, connectomeDB2020, iTALK; PMID 1693626]
- COL4A2 (Collagen alpha-2(IV) chain) activates ITGB3 [CellTalkDB, Reactome, Wang; PMID 32196115]
- COL4A4 (Collagen alpha-4(IV) chain) activates ITGB3 [CellTalkDB, Reactome, Wang; PMID 32196115]
- CXCL12 (Stromal cell-derived factor 1) acts on ITGB3 [connectomeDB2020; PMID 29301984]
- DMP1 (Dentin matrix acidic phosphoprotein 1) acts on ITGB3 [CellTalkDB, Reactome; PMID 32196115]
- EDIL3 (EGF-like repeat and discoidin I-like domain-containing protein 3) acts on ITGB3 [Wang, connectomeDB2020; PMID 28846069]
- FBLN2 (Fibulin-2) acts on ITGB3 [CellTalkDB, Cellinker, EMBRACE, Fantom5, HPRD, Ramilowski2015, iTALK; PMID 10848816]
- FERMT3 (Fermitin family homolog 3) activates ITGB3 [SIGNOR; PMID 18278053]
- FGF1 (Fibroblast growth factor 1) acts on ITGB3 [Cellinker; PMID 18441324]
- FGF2 (Fibroblast growth factor 2) activates ITGB3 [Cellinker, Wang; PMID 15297314]
- FYN (Tyrosine-protein kinase Fyn) activates ITGB3 [Adhesome, Wang; PMID 11940607]
- HSP90AA1 (Heat shock protein HSP 90-alpha) acts on ITGB3 [CellTalkDB, Reactome, Wang; PMID 32196115]
- ICAM4 (Intercellular adhesion molecule 4) activates ITGB3 [CellTalkDB, Fantom5, HPMR, Ramilowski2015, Wang, connectomeDB2020, iTALK; PMID 15355350]
- IL32 (Interleukin-32) acts on ITGB3 [ICELLNET, connectomeDB2020; PMID 30391782]
- ILK (Scaffold protein ILK) acts on ITGB3 [Adhesome, HPRD, PhosphoPoint, Wang; PMID 12372433]
- ITGB1BP1 (Integrin beta-1-binding protein 1) inhibits ITGB3 [SIGNOR; PMID 19118207]
- KDR (Vascular endothelial growth factor receptor 2) acts on ITGB3 [HPRD, PhosphoPoint, Wang; PMID 10022831]
- MFGE8 (Lactadherin) acts on ITGB3 [CellTalkDB, Cellinker, EMBRACE, Fantom5, Ramilowski2015, connectomeDB2020, iTALK, talklr; PMID 24441829]
- PDGFRA (Platelet-derived growth factor receptor alpha) acts on ITGB3 [HPRD, PhosphoPoint; PMID 11953315]
- PDGFRB (Platelet-derived growth factor receptor beta) acts on ITGB3 [HPRD, PhosphoPoint; PMID 10964931]
- PLA2G2A (Phospholipase A2, membrane associated) acts on ITGB3 [connectomeDB2020; PMID 25398877]
- PLAUR (Urokinase plasminogen activator surface receptor) activates ITGB3 [SIGNOR, Wang; PMID 27383564]
- PTK2B (Protein-tyrosine kinase 2-beta) acts on ITGB3 [Adhesome, HPRD, PhosphoPoint, Wang; PMID 11683411]
- RGS6 (Regulator of G protein signaling 6) inhibits ITGB3 [SIGNOR; PMID 17609107]
- THBS2 (Thrombospondin-2) activates ITGB3 [CellTalkDB, UniProt, Wang; PMID 32196115]
- TNC (Tenascin) activates ITGB3 [CellTalkDB, Reactome, Wang, connectomeDB2020; PMID 9314546]
- VEGFA (Vascular endothelial growth factor A, long form) acts on ITGB3 [CellTalkDB, Reactome, Wang; PMID 32196115]
- Signalling regulators without a cited paper, each inhibits ITGB3: CAPN2, HLA-DQA1 [Wang]
- Signalling regulators without a cited paper, each activates ITGB3: CHAD, COL11A1, COL11A2, COL1A1, COL2A1, COL3A1, COL4A1, COL4A6, COL5A1, COL5A2, COL5A3, COL6A1, COL6A2, COL6A3, COL6A6, CSF1, LAMA1, LAMA2, LAMA3, LAMA4, LAMA5, LAMB1, LAMB2, LAMB3, LAMB4, LAMC1, LAMC2, LAMC3, PRKACA, PRKCD, PRKCE, PRKCQ, PRKD1, RELN, STAT6, THBS3, THBS4, TNN, TNR, TNXB [Wang]
- HOXA10 (Homeobox protein Hox-A10) induces transcription of ITGB3 [GEREDB, RegNetwork, TRED, TRRUST, DoRothEA confidence A; PMID 11875117, 17350963, 17439948]
- HOXD3 (Homeobox protein Hox-D3) induces transcription of ITGB3 [GEREDB, GOA, RegNetwork, TRED, TRRUST, DoRothEA confidence A; PMID 11850808, 14610084, 17187229]
- HIF1A (Hypoxia-inducible factor 1-alpha) induces transcription of ITGB3 [ExTRI, HTRIdb; PMID 23640055, 19828020]
- SP1 (Transcription factor Sp1) represses transcription of ITGB3 [ExTRI, TRRUST, DoRothEA confidence D; PMID 23319049, 9632663]
- AR (Androgen receptor) regulates transcription of ITGB3 [HTRIdb; PMID 20610535]
- ETS1 (Protein C-ets-1) induces transcription of ITGB3 [ARACNe-GTEx, RegNetwork, TRED, TRRUST, DoRothEA confidence A; PMID 11556732]
- FOSL1 (Fos-related antigen 1) represses transcription of ITGB3 [KEGG, TRRUST, DoRothEA confidence A; PMID 23319049]
- FOXF1 (Forkhead box protein F1) induces transcription of ITGB3 [ExTRI, NTNU.Curated; PMID 17261592]
- JUND (Transcription factor JunD) represses transcription of ITGB3 [KEGG, TRRUST, DoRothEA confidence A; PMID 23319049]
- Transcription factors without a cited paper, each induces transcription of ITGB3: NFATC1 [KEGG, TFactS]
- hsa-miR-30a-5p targets the mRNA of ITGB3 [miRTarBase, ncRDeathDB; PMID 27576787, 20498642]
- hsa-let-7a targets the mRNA of ITGB3 [miRTarBase, miRecords; PMID 18679415]
- hsa-miR-124-3p targets the mRNA of ITGB3 [miRTarBase; PMID 23451109]
- hsa-miR-17-3p;hsa-miR-17* targets the mRNA of ITGB3 [miRTarBase; PMID 27499367]
- hsa-miR-30a-3p targets the mRNA of ITGB3 [ncRDeathDB; PMID 20498642]
- hsa-miR-30c targets the mRNA of ITGB3 [ncRDeathDB; PMID 20498642]
- hsa-miR-98 targets the mRNA of ITGB3 [miRTarBase; PMID 26445551]
- Cleavage at Ala761 by CAPN1 [HPRD; PMID 7592818]
- Cleavage at Thr767 by CAPN1 [HPRD; PMID 7592818]
- Cleavage at Tyr773 by CAPN1 [HPRD; PMID 7592818]
- Phosphorylation at Tyr773 by SRC [BEL-Large-Corpus, HPRD, KEA, Li2012, PhosphoSite, SIGNOR, phosphoELM; PMID 11723131, 18088087, 15699036, 8631894, 15212693, 18398066]; SYK [KEA, Li2012; PMID 11723131, 15699036, 18088087, 8631894]
- Phosphorylation at Thr777 by PDPK1 [KEA, phosphoELM; PMID 10896934]; PDK1 [KEA, PhosphoSite, phosphoELM; PMID 10896934]
- Phosphorylation at Thr779 by PDPK1 [HPRD, KEA, PhosphoSite, Reactome, SIGNOR, dbPTM, phosphoELM; PMID 10896934, 18578522]; AKT1 [HPRD, KEA, PhosphoSite, Reactome, SIGNOR, dbPTM, phosphoELM; PMID 10896934, 18578522]; PDK1 [HPRD, KEA, PhosphoSite, SIGNOR, phosphoELM; PMID 10896934, 18578522]
- Cleavage at Phe780 by CAPN1 [HPRD; PMID 7592818]
- Cleavage at Tyr785 by CAPN1 [HPRD; PMID 7592818]
- Phosphorylation at Tyr785 by SRC [HPRD, KEA, PhosphoSite, SIGNOR, phosphoELM; PMID 11723131, 18088087, 8631894]; SYK [HPRD, KEA, PhosphoSite, phosphoELM; PMID 11723131, 18088087, 8631894]
- Binding partners, no direction known: ACTN1 [Adhesome, Wang; PMID 2116421]; ANKS1B [DOMINO, SPIKE; PMID 12606711]; CAV1 [Adhesome, Wang; PMID 10592173]; CEACAM1 [Adhesome, InnateDB; PMID 11485912]; CREB1 [KEGG]; EPS8 [DOMINO, HPRD, SPIKE; PMID 12606711]; EZR [Cui2007, Wang]; FLNA [Adhesome, DIP, HINT, IntAct, Wang; PMID 11807098, 25849143]; FOS [KEGG]; GULP1 [DOMINO, SPIKE; PMID 12606711]; ITGA1 [Cui2007, Wang]; ITGA2B [BioGRID, DIP, HINT, HPRD, IntAct, Lit-BM-17, MPPI, SPIKE, Wang; PMID 15219201, 17032655, 18791937, 19805198, 22178926, 25849143, 7531639, 10358085, 11412103, 11983888, 12230976, 14681217, 15378069, 15379538, 18710925, 19111664, 19279667, 20679525, 22422993, 23798730, 24136164, 26631735, 27436065, 30305279, 31969014, 33539882, 33760023, 36113427, 37443315, 38579706, 8132607, 9351872, 11606749, 1429573, 15067009, 17145710]; ITGA5 [Adhesome, BioGRID, HPRD, Wang; PMID 11756480, 1694173, 22470492]; ITGAV [Adhesome, BioGRID, DIP, HINT, HPRD, IntAct, KEGG, Lit-BM-17, SPIKE, Wang; PMID 11546839, 11884718, 15299032, 16099422, 1694173, 22178926, 24658351, 19704023, 20639902, 23106217, 24692540, 29033288, 31353240, 31964886, 8798654, 9686320, 17145710]; ITGB3 [HINT, HPRD, IntAct, Lit-BM-17, NetPath; PMID 11606749, 14681217, 20679525, 22178926, 22422993, 23798730, 26631735, 36113427, 12606711, 16859511]; MAPK8IP1 [DOMINO, SPIKE; PMID 12606711]; PTPN11 [Adhesome, Wang; PMID 12791772]; PXN [Adhesome, Cui2007, Wang; PMID 11683411]; RABGAP1 [DOMINO, SPIKE; PMID 12606711]; RGS12 [DOMINO, SPIKE; PMID 12606711]; THY1 [Adhesome, HPRD, Wang; PMID 15897908]; TNS2 [DOMINO, HPRD, SPIKE; PMID 12606711]

Intercellular roles and location: adhesion, cell adhesion, cell surface, extracellular, intracellular, ligand regulator, matrix adhesion, plasma membrane, plasma membrane transmembrane, receptor, transmembrane, transmembrane predicted
SIGNOR pathways: Focal segmental glomerulosclerosis; Integrin Signaling
NetPath pathways: Fibroblast growth factor-1 (FGF1); Thymic stromal lymphopoietin (TSLP); Transforming growth factor beta (TGF-beta) receptor